MNXR173722: alcohol:azurin oxidoreductase

Reaction: an aldehyde (MNXM277) + 2 Reduced azurin (MNXM734754) = 1-Alcohol (MNXM730357) + 2 Oxidized azurin (MNXM731170)
Not balanced or not checked.
Compounds:
- an aldehyde (MNXM277; chebi:17478), CHO*, charge 0, SMILES [*]C=O
- Reduced azurin (MNXM734754; seedM:cpd12712)
- 1-Alcohol (MNXM730357; seedM:cpd00195), CH3O*, charge 0, SMILES [*]C([H])([H])O[H]
- Oxidized azurin (MNXM731170; seedM:cpd12711)
EC numbers: 1.1.9.1 (alcohol dehydrogenase (azurin))

The same reaction in each source database:
- ModelSEED rxn16324 (alcohol:azurin oxidoreductase; R09480): 1-Alcohol + 2 Oxidized azurin = 2 H+ + RCHO + 2 Reduced azurin
